Phenol
Bombyx mori, Comparative Toxicogenomics Database, MeSH D019800

Effects on cell and tissue processes:
- Phenol results in increased response to odorant, in Arthropod Antennae (PMID 10667991)
